Automatic matches of the figure's words to Homo sapiens gene names (unchecked): SMAD2, SMAD3, SMAD4, SNAI1

Caption: Schematic of proposed function and mechanism of ppGalNAc-T4 in breast cancer progression. Loss of ppGalNAc-T4 results in the decrease O-GalNAcylation of TβR Ⅰ and R Ⅱ, which promotes the dimerization of them and activates TGF-β signaling pathway. These events facilitate the transformation of the epithelial phenotypes toward mesenchymal features, with increased migration and invasion abilities in human breast cancer cells. ppGalNAc-T4 catalyzes TGF-β receptors O-GalNAc modification regulating breast carcinoma cells metastasis potential via EMT process.
Paper: ppGalNAc-T4-catalyzed O-Glycosylation of TGF-β type Ⅱ receptor regulates breast cancer cells metastasis potential. Qiong Wu, et al. J Biol Chem. 2021;296:100119. PMC7948473, F7
Pathway figure: Proposed function and mechanism of ppGalNAc-T4 in breast cancer progression
